Reaction: (+)-pulegone,[reduced NADPH---hemoprotein reductase]:oxygen oxidoreductase (9-hydroxylating)
KEGG reaction R08923

## Equation
Pulegone + [Reduced NADPH---hemoprotein reductase] + Oxygen <=> (+)-Menthofuran + [Oxidized NADPH---hemoprotein reductase] + 2 H2O

## Compounds
* H2O (C00001, H2O)
* Oxygen (C00007, O2)
* [Reduced NADPH---hemoprotein reductase] (C03024)
* [Oxidized NADPH---hemoprotein reductase] (C03161)
* Pulegone (C09893, C10H16O)
* (+)-Menthofuran (C18025, C10H14O)

## Substrate-product pairs
* Pulegone / (+)-Menthofuran (RC02978)

## Pathways
* Monoterpenoid biosynthesis (map00902)
* Biosynthesis of secondary metabolites (map01110)

## Enzymes
* (+)-menthofuran synthase (EC 1.14.14.143)
* Transferred to 1.14.14.143 (EC 1.14.13.104)

## Orthologs
* (+)-menthofuran synthase (K15093)

## Comment
* multi-step reaction (9-hydroxylation, cyclization and dehydration)

## Cross-references
* RHEA: 25661
